# PRKCE (protein kinase C epsilon)

Organism: Cricetulus griseus
Source: PhosphoSitePlus kinase-substrate dataset
Notation: residue and position, then seven residues on each side, with modifiable residues in lower case

Substrates (1):
- Nsf (N-ethylmaleimide sensitive factor, vesicle fusing ATPase): S460 MNRHIKAstKVEVDM in AAA_lid_3 (in vitro, human kinase); T461 NRHIKAstKVEVDME in AAA_lid_3 (in vitro, human kinase)
